Protoheme biosynthesis in Actinobacillus pleuropneumoniae serotype 7 (strain AP76)

Class: Porphyrin-containing compound metabolism

Sub-pathway: protoheme from protoporphyrin-IX
Step 1 of 1: Ferrochelatase, gene hemH (APP7_2025), UniProt B3H307, EC 4.98.1.1
  heme b + 2 H(+) = protoporphyrin IX + Fe(2+) [RHEA:22584]
  Location: Cytoplasm
  Evidence for the pathway: by sequence model
